Metarhodopsin
KEGG compound C05916

## Properties
  Formula: C20H28R

## Reactions
  Retinal <=> Metarhodopsin (R02127)
  Lumirhodopsin <=> Metarhodopsin (R06194)

## Pathways
  Retinol metabolism (map00830)

## Comment
  Generic compound in reaction hierarchy

## Cross-references
  PubChem: 8204
  ChEBI: 6796
